Ccnc (MGI:MGI:1858199)
GO-CAM causal activity model. Organism: Mus musculus.

Other statements:
- Ccnc (part of mediator complex) [PMID 15340084]